MNXR152631: 3-hydroxyacyl-[acyl-carrier-protein] dehydratase (n-C18:0)

Reaction: trans-octadec-2-enoyl-[acyl-carrier protein] + H2O = R-3-Hydroxyoctadecanoyl-acyl-carrierprotein-
Not balanced or not checked.
Compounds:
- trans-octadec-2-enoyl-[acyl-carrier protein] (MNXM728720; seedM:cpd15572)
- H2O (WATER; mnx:WATER), H2O, charge 0, SMILES [H]O[H]
- R-3-Hydroxyoctadecanoyl-acyl-carrierprotein- (MNXM735183; seedM:cpd15371)
EC numbers: 4.2.1.61 (Transferred entry: 4.2.1.59)

The same reaction in each source database:
- ModelSEED rxn07979 (3-hydroxyacyl-[acyl-carrier-protein] dehydratase (n-C18:0); 3HAD180): R-3-Hydroxyoctadecanoyl-acyl-carrierprotein- = H2O + trans-octadec-2-enoyl-[acyl-carrier protein]
- ModelSEED rxn34696 (3-hydroxyacyl-[acyl-carrier-protein] dehydratase (n-C18:0); R_3HAD180): R-3-Hydroxyoctadecanoyl-acyl-carrierprotein- = H2O + trans-octadec-2-enoyl-[acyl-carrier protein]
